TPP regulon
Chlorobium limicola DSM 245, RegPrecise 3

Biological process: Thiamine biosynthesis
Effector: Thiamine pyrophosphate
Regulator family: RF00059
Regulog: TPP - Chlorobiales
Regulator type: RNA regulatory element
Size: 1 genes in 1 operons
Method: comparative genomics reconstruction; positions are relative to the first gene's start codon

Regulated operons:
- thiC. Element: AATCATCTTGGGGGT... at -190 (score 56.9). Genes: thiC (Clim_1669): Thiamin biosynthesis protein ThiC.
